Curated chemical-gene interactions, Comparative Toxicogenomics Database (part 3 of 28)
Organism: Homo sapiens

- [APOE protein alternative form results in increased susceptibility to the compound] which results in increased expression of SLC38A3 mRNA (PMID 35878927)
- [APOE protein alternative form results in increased susceptibility to the compound] which results in increased expression of SLC38A4 mRNA (PMID 35878927)
- [APOE protein alternative form results in increased susceptibility to the compound] which results in increased expression of SLC39A14 mRNA (PMID 35878927)
- [APOE protein alternative form results in increased susceptibility to the compound] which results in increased expression of SLC40A1 mRNA (PMID 35878927)
- [APOE protein alternative form results in increased susceptibility to the compound] which results in increased expression of SLC44A5 mRNA (PMID 35878927)
- [APOE protein alternative form results in increased susceptibility to the compound] which results in increased expression of SLC5A6 mRNA (PMID 35878927)
- [APOE protein alternative form results in increased susceptibility to the compound] which results in increased expression of SLC7A2 mRNA (PMID 35878927)
- [APOE protein alternative form results in increased susceptibility to the compound] which results in increased expression of SLCO1A4 mRNA (PMID 35878927)
- APOE protein binds to the compound (PMID 23896426)
- [the compound Chloride results in increased abundance of the compound] which results in decreased expression of APOH mRNA (PMID 36602393)
- [the compound Chloride results in increased abundance of the compound] which results in increased expression of APOL1 mRNA (PMID 35301059)
- [the compound Chloride results in increased abundance of the compound] which results in increased expression of APP mRNA (PMID 29741670)
- [the compound Chloride results in increased abundance of the compound] which results in increased expression of APPBP2 mRNA (PMID 35301059)
- [the compound Chloride results in increased abundance of the compound] which results in increased expression of APPL2 mRNA (PMID 35301059)
- [the compound Chloride results in increased abundance of the compound] which results in increased expression of APRT protein (PMID 33040242)
- [the compound Chloride results in increased abundance of the compound] which results in decreased expression of and results in increased phosphorylation of AR protein (PMID 30478740)
- [the compound Chloride results in increased abundance of the compound] which results in decreased expression of AR mRNA (PMID 30478740)
- [the compound Chloride results in increased abundance of the compound] which results in increased expression of AR protein (PMID 28176351)
- Flutamide inhibits the reaction [[the compound Chloride results in increased abundance of the compound] which results in increased expression of AR protein] (PMID 28176351)
- N-(4-methoxybenzyl)-N'-(5-nitro-1,3-thiazol-2-yl)urea inhibits the reaction [[the compound Chloride results in increased abundance of the compound] which results in increased phosphorylation of AR protein] (PMID 30478740)
- [the compound Chloride results in increased abundance of the compound] which results in decreased expression of AREG mRNA (PMID 35301059)
- Fulvestrant inhibits the reaction [the compound results in increased expression of AREG mRNA] (PMID 31646340)
- [the compound Chloride results in increased abundance of the compound] which results in decreased expression of ARG1 mRNA (PMID 32917723)
- MitoTEMPO inhibits the reaction [[the compound Chloride results in increased abundance of the compound] which results in decreased expression of ARG1 mRNA] (PMID 32917723)
- PPARG protein inhibits the reaction [[the compound Chloride results in increased abundance of the compound] which results in decreased expression of ARG1 mRNA] (PMID 32917723)
- [the compound Chloride results in increased abundance of the compound] which results in increased expression of ARGLU1 mRNA (PMID 35301059)
- [the compound Chloride results in increased abundance of the compound] which results in decreased expression of ARHGAP1 mRNA (PMID 35301059)
- [the compound Chloride results in increased abundance of the compound] which results in decreased expression of ARHGAP11B mRNA (PMID 35301059)
- [the compound Chloride results in increased abundance of the compound] which results in increased expression of ARHGAP15 mRNA (PMID 35301059)
- [the compound Chloride results in increased abundance of the compound] which results in decreased expression of ARHGAP19 mRNA (PMID 35301059)
- [the compound Chloride results in increased abundance of the compound] which results in decreased expression of ARHGAP19-SLIT1 mRNA (PMID 35301059)
- [the compound Chloride results in increased abundance of the compound] which results in decreased expression of ARHGAP26 mRNA (PMID 35301059)
- [the compound Chloride results in increased abundance of the compound] which results in decreased expression of ARHGAP32 mRNA (PMID 35301059)
- [the compound Chloride results in increased abundance of the compound] which results in decreased expression of ARHGAP33 mRNA (PMID 35301059)
- [the compound Chloride results in increased abundance of the compound] which results in decreased expression of ARHGAP35 mRNA (PMID 35301059)
- [the compound Chloride results in increased abundance of the compound] which results in increased expression of ARHGAP42 mRNA (PMID 35301059)
- [the compound Chloride results in increased abundance of the compound] which results in increased expression of ARHGAP5 mRNA (PMID 35301059)
- [the compound Chloride results in increased abundance of the compound] which results in increased expression of ARHGDIB mRNA (PMID 31738976)
- [the compound Chloride results in increased abundance of the compound] which results in decreased expression of ARHGEF10 mRNA (PMID 35301059)
- [the compound Chloride results in increased abundance of the compound] which results in increased expression of ARHGEF18 mRNA (PMID 35301059)
- [the compound Chloride results in increased abundance of the compound] which results in decreased expression of ARHGEF19 mRNA (PMID 35301059)
- [the compound Chloride results in increased abundance of the compound] which results in decreased expression of ARHGEF38 mRNA (PMID 35301059)
- [the compound Chloride results in increased abundance of the compound] which results in decreased expression of ARHGEF9 mRNA (PMID 35301059)
- [the compound Chloride results in increased abundance of the compound] which results in decreased expression of ARID1A mRNA (PMID 35301059)
- [the compound Chloride results in increased abundance of the compound] which results in decreased expression of ARID5B mRNA (PMID 35301059)
- [the compound Chloride results in increased abundance of the compound] which results in increased expression of ARL14EP mRNA (PMID 35301059)
- [the compound Chloride results in increased abundance of the compound] which results in increased expression of ARL14EPL mRNA (PMID 31738976)
- [the compound Chloride results in increased abundance of the compound] which results in increased expression of ARL15 mRNA (PMID 35301059)
- [the compound Chloride results in increased abundance of the compound] which results in increased expression of ARL4A mRNA (PMID 35301059)
- [the compound Chloride results in increased abundance of the compound] which results in increased expression of ARL4D mRNA (PMID 35301059)
- ARL6 protein inhibits the reaction [[the compound Chloride results in increased abundance of the compound] which results in decreased expression of CTNNB1 protein] (PMID 32522577)
- ARL6 protein inhibits the reaction [[the compound Chloride results in increased abundance of the compound] which results in decreased expression of LEF1 protein] (PMID 32522577)
- ARL6 protein inhibits the reaction [[the compound Chloride results in increased abundance of the compound] which results in decreased expression of RUNX2 protein] (PMID 32522577)
- ARL6 protein inhibits the reaction [[the compound Chloride results in increased abundance of the compound] which results in decreased expression of TCF7 protein] (PMID 32522577)
- ARL6 protein inhibits the reaction [[the compound Chloride results in increased abundance of the compound] which results in decreased expression of WNT3A protein] (PMID 32522577)
- [the compound Chloride results in increased abundance of the compound] which results in decreased expression of ARL6 protein (PMID 32522577)
- [the compound Chloride results in increased abundance of the compound] which results in increased expression of ARL6 mRNA (PMID 35301059)
- [the compound Chloride results in increased abundance of the compound] which results in increased expression of ARL6IP1 mRNA (PMID 35301059)
- [the compound Chloride results in increased abundance of the compound] which results in decreased expression of ARMC3 mRNA (PMID 35301059)
- [the compound Chloride results in increased abundance of the compound] which results in increased expression of ARMCX4 mRNA (PMID 35301059)
- [the compound Chloride results in increased abundance of the compound] which results in increased expression of ARMCX5-GPRASP2 mRNA (PMID 35301059)
- [the compound Chloride results in increased abundance of the compound] which results in increased expression of ARPC1B mRNA (PMID 35301059)
- [the compound Chloride results in increased abundance of the compound] which results in increased expression of ARPP19 mRNA (PMID 35301059)
- [the compound Chloride results in increased abundance of the compound] which results in decreased expression of ARPP21 mRNA (PMID 35301059)
- [the compound Chloride results in increased abundance of the compound] which results in increased expression of ARRDC1-AS1 mRNA (PMID 35301059)
- [the compound Chloride results in increased abundance of the compound] which results in decreased expression of ARRDC2 mRNA (PMID 29741670)
- [the compound Chloride results in increased abundance of the compound] which results in increased expression of ARRDC4 mRNA (PMID 35301059)
- [the compound Chloride results in increased abundance of the compound] which results in decreased expression of ART1 mRNA (PMID 35301059)
- [the compound Chloride results in increased abundance of the compound] which results in decreased expression of ASAP1 mRNA (PMID 35301059)
- [the compound Chloride results in increased abundance of the compound] which results in decreased expression of ASB16-AS1 mRNA (PMID 35301059)
- [the compound Chloride results in increased abundance of the compound] which results in decreased expression of ASB4 mRNA (PMID 35301059)
- [the compound Chloride results in increased abundance of the compound] which results in decreased expression of ASB8 mRNA (PMID 35301059)
- [the compound Chloride results in increased abundance of the compound] which results in increased expression of ASCC1 mRNA (PMID 35301059)
- [the compound Chloride results in increased abundance of the compound] which results in increased expression of ASCC3 mRNA (PMID 35301059)
- [the compound Chloride results in increased abundance of the compound] which results in increased expression of ASF1A mRNA (PMID 35301059)
- [the compound Chloride results in increased abundance of the compound] which results in increased expression of ASIC1 mRNA (PMID 35301059)
- 2-bromopalmitate inhibits the reaction [[the compound Chloride results in increased abundance of the compound] which results in increased palmitoylation of ASPH protein] (PMID 38195004)
- [the compound Chloride results in increased abundance of the compound] which results in increased palmitoylation of ASPH protein (PMID 38195004)
- [the compound Chloride results in increased abundance of the compound] which results in decreased expression of ASPRV1 mRNA (PMID 35301059)
- [the compound Chloride results in increased abundance of the compound] which results in increased expression of ASXL1 mRNA (PMID 35301059)
- [the compound Chloride results in increased abundance of the compound] which results in decreased expression of ASXL2 mRNA (PMID 35301059)
- 2-bromopalmitate inhibits the reaction [[the compound Chloride results in increased abundance of the compound] which results in increased palmitoylation of ATAD3C protein] (PMID 38195004)
- [the compound Chloride results in increased abundance of the compound] which results in increased palmitoylation of ATAD3C protein (PMID 38195004)
- [the compound Chloride results in increased abundance of the compound] which results in decreased expression of ATAT1 mRNA (PMID 35301059)
- [the compound Chloride results in increased abundance of the compound] which results in increased expression of ATCAY mRNA (PMID 35301059)
- 7-methyl-5-(1-((3-(trifluoromethyl)phenyl)acetyl)-2,3-dihydro-1H-indol-5-yl)-7H-pyrrolo(2,3-d)pyrimidin-4-amine inhibits the reaction [[the compound Chloride results in increased abundance of the compound] which results in increased expression of ATF4 protein] (PMID 37300854)
- Acetylcysteine inhibits the reaction [[the compound Chloride results in increased abundance of the compound] which results in increased expression of ATF4 protein] (PMID 37300854)
- ATF4 protein affects the reaction [[the compound Chloride results in increased abundance of the compound] which results in increased expression of PHGDH protein] (PMID 39427783)
- [the compound Chloride results in increased abundance of the compound] promotes the reaction [ATF4 protein binds to PHGDH promoter] (PMID 39427783)
- [the compound Chloride results in increased abundance of the compound] which results in increased expression of ATF4 protein (PMID 37300854)
- [the compound Chloride results in increased abundance of the compound] which results in decreased expression of ATF5 mRNA (PMID 35301059)
- [the compound Chloride results in increased abundance of the compound] which results in increased expression of ATF5 protein (PMID 39427783)
- PHGDH protein affects the reaction [[the compound Chloride results in increased abundance of the compound] which results in increased expression of ATF5 protein] (PMID 39427783)
- [the compound Chloride results in increased abundance of the compound] which results in decreased expression of ATF6B mRNA (PMID 35301059)
- ATF7 promotes the reaction [the compound results in increased expression of MT1A mRNA] (PMID 28632756)
- [the compound Chloride results in increased abundance of the compound] which results in decreased expression of ATF7 mRNA (PMID 35301059)
- [the compound Chloride results in increased abundance of the compound] which results in increased expression of ATG2B mRNA (PMID 35301059)
- 2-bromopalmitate inhibits the reaction [[the compound Chloride results in increased abundance of the compound] which results in increased palmitoylation of ATG3 protein] (PMID 38195004)
- [the compound Chloride results in increased abundance of the compound] which results in increased palmitoylation of ATG3 protein (PMID 38195004)
- [the compound Chloride results in increased abundance of the compound] which results in increased expression of ATG4B protein (PMID 39427783)
- PHGDH protein affects the reaction [[the compound Chloride results in increased abundance of the compound] which results in increased expression of ATG4B protein] (PMID 39427783)
- ATG5 protein affects the reaction [[the compound Chloride results in increased abundance of the compound] which results in decreased expression of SQSTM1 protein] (PMID 36336208)
- ATG5 protein affects the reaction [[the compound Chloride results in increased abundance of the compound] which results in increased expression of MTOR protein] (PMID 36336208)
- Acetylcysteine inhibits the reaction [[the compound Chloride results in increased abundance of the compound] which results in increased expression of ATG7 mRNA] (PMID 31319114)
- [the compound Chloride results in increased abundance of the compound] which results in increased expression of ATG7 mRNA (PMID 31319114)
- NUPR1 protein affects the reaction [[the compound Chloride results in increased abundance of the compound] which results in increased expression of ATG7 mRNA] (PMID 31319114)
- [the compound Chloride results in increased abundance of the compound] which results in increased expression of ATL3 mRNA (PMID 35301059)
- [sulforaphane co-treated with the compound] results in increased expression of ATM mRNA (PMID 31035011)
- [the compound Chloride results in increased abundance of the compound] which results in decreased expression of ATN1 mRNA (PMID 35301059)
- [the compound Chloride results in increased abundance of the compound] which results in increased expression of ATOSA mRNA (PMID 35301059)
- [the compound Chloride results in increased abundance of the compound] which results in increased expression of ATOX1 mRNA (PMID 35301059)
- [the compound Chloride results in increased abundance of the compound] which results in increased expression of ATP10D mRNA (PMID 35301059)
- 2-bromopalmitate inhibits the reaction [[the compound Chloride results in increased abundance of the compound] which results in increased palmitoylation of ATP11B protein] (PMID 38195004)
- [the compound Chloride results in increased abundance of the compound] which results in increased palmitoylation of ATP11B protein (PMID 38195004)
- [the compound Chloride results in increased abundance of the compound] which results in decreased expression of ATP12A mRNA (PMID 35301059)
- ATP13A2 results in increased susceptibility to the compound (PMID 22768177)
- [the compound Chloride results in increased abundance of the compound] which results in increased expression of ATP5F1B protein (PMID 33040242)
- [the compound Chloride results in increased abundance of the compound] which results in increased expression of ATP5F1EP2 mRNA (PMID 35301059)
- [the compound Chloride results in increased abundance of the compound] which results in increased expression of ATP5MJ mRNA (PMID 35301059)
- [the compound Chloride results in increased abundance of the compound] which results in increased expression of ATP5MK mRNA (PMID 35301059)
- [the compound Chloride results in increased abundance of the compound] which results in increased expression of ATP6 mRNA (PMID 35413622)
- [the compound Chloride results in increased abundance of the compound] which results in decreased expression of ATP6AP1L mRNA (PMID 35301059)
- [the compound Chloride results in increased abundance of the compound] which results in decreased expression of ATP6V0A1 mRNA (PMID 35301059)
- Acetylcysteine inhibits the reaction [[the compound Chloride results in increased abundance of the compound] which results in increased expression of ATP6V0D1 mRNA] (PMID 31319114)
- [the compound Chloride results in increased abundance of the compound] which results in increased expression of ATP6V0D1 mRNA (PMID 31319114)
- NUPR1 protein affects the reaction [[the compound Chloride results in increased abundance of the compound] which results in increased expression of ATP6V0D1 mRNA] (PMID 31319114)
- [the compound Chloride results in increased abundance of the compound] which results in increased expression of ATP6V1B2 mRNA (PMID 35301059)
- [the compound Chloride results in increased abundance of the compound] which results in decreased expression of ATP6V1G2 mRNA (PMID 35301059)
- [Water Pollutants, Chemical co-treated with the compound] results in increased expression of ATP7B mRNA (PMID 26472158)
- [the compound Chloride results in increased abundance of the compound] which results in increased expression of ATP8 mRNA (PMID 35413622)
- [the compound Chloride results in increased abundance of the compound] which results in increased expression of ATP8B2 mRNA (PMID 35301059)
- [the compound Chloride results in increased abundance of the compound] which results in increased expression of ATP9B mRNA (PMID 35301059)
- [the compound Chloride results in increased abundance of the compound] which results in increased expression of ATPAF1 mRNA (PMID 35301059)
- [the compound Chloride results in increased abundance of the compound] which results in decreased expression of ATRIP mRNA (PMID 35301059)
- [the compound Chloride results in increased abundance of the compound] which results in increased expression of ATXN1 mRNA (PMID 35301059)
- [the compound Chloride results in increased abundance of the compound] which results in decreased expression of ATXN2 mRNA (PMID 35301059)
- [the compound Chloride results in increased abundance of the compound] which results in decreased expression of ATXN2L mRNA (PMID 35301059)
- [the compound Chloride results in increased abundance of the compound] which results in decreased expression of ATXN7 mRNA (PMID 35301059)
- [the compound Chloride results in increased abundance of the compound] which results in decreased expression of ATXN7L1 mRNA (PMID 35301059)
- [the compound Chloride results in increased abundance of the compound] which results in increased expression of ATXN7L3 mRNA (PMID 35301059)
- [the compound Chloride results in increased abundance of the compound] which results in increased expression of ATXN7L3B mRNA (PMID 35301059)
- 2-bromopalmitate inhibits the reaction [[the compound Chloride results in increased abundance of the compound] which results in increased palmitoylation of AUP1 protein] (PMID 38195004)
- [the compound Chloride results in increased abundance of the compound] which results in increased palmitoylation of AUP1 protein (PMID 38195004)
- [the compound Chloride results in increased abundance of the compound] which affects the expression of AURKA mRNA (PMID 36671501)
- 2-(2-amino-3-methoxyphenyl)-4H-1-benzopyran-4-one inhibits the reaction [[the compound Chloride results in increased abundance of the compound] which results in increased phosphorylation of AURKB protein] (PMID 33818655)
- [the compound Chloride results in increased abundance of the compound] which results in increased phosphorylation of AURKB protein (PMID 33818655)
- Fulvestrant inhibits the reaction [the compound results in increased expression of AURKB mRNA] (PMID 31646340)
- [the compound Chloride results in increased abundance of the compound] which results in decreased expression of AUTS2 mRNA (PMID 35301059)
- [the compound Chloride results in increased abundance of the compound] which results in increased expression of AVEN mRNA (PMID 35301059)
- [the compound Chloride results in increased abundance of the compound] which results in increased expression of AWAT1 mRNA (PMID 35301059)
- [the compound Chloride results in increased abundance of the compound] which results in decreased expression of AWAT2 mRNA (PMID 35301059)
- [the compound Chloride results in increased abundance of the compound] which results in decreased expression of AXIN1 mRNA (PMID 35301059)
- AZGP1 protein binds to the compound (PMID 23896426)
- [Metals, Heavy results in increased abundance of the compound] which results in increased secretion of B2M protein (PMID 39357351)
- MT1A gene polymorphism affects the reaction [the compound affects the secretion of B2M protein] (PMID 22995156)
- [the compound Chloride results in increased abundance of the compound] which results in increased expression of B3GALNT1 mRNA (PMID 35301059)
- [the compound Chloride results in increased abundance of the compound] which results in increased expression of B3GALNT2 mRNA (PMID 35301059)
- [the compound Chloride results in increased abundance of the compound] which results in decreased expression of B3GALT5 mRNA (PMID 35301059)
- [the compound Chloride results in increased abundance of the compound] which results in increased expression of B4GALT7 mRNA (PMID 35301059)
- [the compound Chloride results in increased abundance of the compound] which results in increased expression of BAG3 mRNA (PMID 31738976)
- [the compound Chloride results in increased abundance of the compound] which results in decreased expression of BAGE mRNA (PMID 35301059)
- Acetylcysteine inhibits the reaction [the compound results in increased expression of BAK1] (PMID 23339468)
- [the compound Chloride results in increased abundance of the compound] which results in decreased expression of BANK1 mRNA (PMID 35301059)
- [the compound Chloride results in increased abundance of the compound] which results in increased expression of BAP1 mRNA (PMID 35301059)
- Acetylcysteine inhibits the reaction [[the compound Chloride results in increased abundance of the compound] which results in increased expression of BAX protein] (PMID 35413622)
- [the compound Chloride results in increased abundance of the compound] which results in increased expression of BAX mRNA (PMID 26370970)
- [the compound Chloride results in increased abundance of the compound] which results in increased expression of BAX protein (PMID 35413622, 37300854)
- [cadmium sulfate results in increased abundance of the compound] which results in increased expression of BAX protein (PMID 39725363)
- entacapone inhibits the reaction [[cadmium sulfate results in increased abundance of the compound] which results in increased expression of BAX protein] (PMID 39725363)
- [Lead co-treated with the compound co-treated with Mercury co-treated with Copper co-treated with Zinc co-treated with Manganese co-treated with Chromium co-treated with Nickel] results in increased expression of BAX protein (PMID 29115570)
- Luteolin affects the reaction [[Lead co-treated with the compound co-treated with Mercury co-treated with Copper co-treated with Zinc co-treated with Manganese co-treated with Chromium co-treated with Nickel] results in increased expression of BAX protein] (PMID 29115570)
- MT2A protein inhibits the reaction [the compound results in increased expression of BAX mRNA] (PMID 28507149)
- myxothiazol inhibits the reaction [[the compound Chloride results in increased abundance of the compound] which results in increased expression of BAX protein] (PMID 35413622)
- NR4A1 mutant form inhibits the reaction [the compound results in increased expression of BAX mRNA] (PMID 15016657)
- TP53 protein affects the reaction [the compound results in increased expression of BAX mRNA] (PMID 26912277)
- [the compound Chloride results in increased abundance of the compound] which results in decreased expression of BAZ1A mRNA (PMID 35301059)
- [the compound Chloride results in increased abundance of the compound] which results in increased expression of BBC3 mRNA (PMID 35301059)
- MT2A protein inhibits the reaction [the compound results in increased expression of BBC3 mRNA] (PMID 28507149)
- TP53 protein affects the reaction [the compound results in increased expression of BBC3 mRNA] (PMID 26912277)
- [the compound Chloride results in increased abundance of the compound] which results in decreased expression of BBOF1 mRNA (PMID 35301059)
- [the compound Chloride results in increased abundance of the compound] which results in increased expression of BBS2 mRNA (PMID 35301059)
- [the compound Chloride results in increased abundance of the compound] which results in increased expression of BBS9 mRNA (PMID 35301059)
- [the compound Chloride results in increased abundance of the compound] which results in decreased expression of BCAR1 mRNA (PMID 35301059)
- Acetylcysteine inhibits the reaction [[the compound Chloride results in increased abundance of the compound] which results in decreased expression of BCL2 protein] (PMID 35413622)
- BCL2 protein results in decreased susceptibility to the compound (PMID 11781163)
- [the compound Chloride results in increased abundance of the compound] which affects the expression of BCL2 mRNA (PMID 26370970, 36671501)
- [[the compound Chloride results in increased abundance of the compound] which co-treated with fenvalerate] results in increased expression of BCL2 protein (PMID 28949029)
- [the compound Chloride results in increased abundance of the compound] which results in decreased expression of BCL2 protein (PMID 33652105, 35413622, 37300854)
- [entacapone co-treated with [cadmium sulfate results in increased abundance of the compound]] results in increased expression of BCL2 protein (PMID 39725363)
- MIR16-2 mRNA affects the reaction [[the compound Chloride results in increased abundance of the compound] which results in decreased expression of BCL2 protein] (PMID 33652105)
- [MIR16-2 mRNA affects the susceptibility to [the compound Chloride results in increased abundance of the compound]] which affects the expression of BCL2 mRNA (PMID 33652105)
- myxothiazol inhibits the reaction [[the compound Chloride results in increased abundance of the compound] which results in decreased expression of BCL2 protein] (PMID 35413622)
- BCL2L1 protein inhibits the reaction [the compound affects the localization of DNASE2 protein] (PMID 22677345)
- [the compound Chloride results in increased abundance of the compound] which affects the expression of BCL2L1 mRNA (PMID 36671501)
- [[the compound Chloride results in increased abundance of the compound] which co-treated with fenvalerate] results in increased expression of BCL2L1 protein (PMID 28949029)
- [the compound Chloride results in increased abundance of the compound] which results in increased expression of BCL2L12 mRNA (PMID 35301059)
- [the compound Chloride results in increased abundance of the compound] which results in decreased expression of BCL2L14 mRNA (PMID 35301059)
- [the compound Chloride results in increased abundance of the compound] which results in decreased expression of BCL6 mRNA (PMID 35301059)
- [the compound Chloride results in increased abundance of the compound] which results in increased expression of BCL6 mRNA (PMID 29741670)
- [the compound Chloride results in increased abundance of the compound] which results in decreased expression of BCL6B mRNA (PMID 35301059)

Compound: Cadmium (MeSH D002104)
